trisialoganglioside GT1
Canis lupus familiaris, Comparative Toxicogenomics Database, MeSH C016481

Interactions in context:
- trisialoganglioside GT1 inhibits the reaction [Wasp Venoms results in increased activity of and affects the localization of GNAQ protein] (PMID 21671308)
- trisialoganglioside GT1 inhibits the reaction [Melitten results in increased secretion of HEXB protein] (PMID 21334356)
